cyclohexanone
Mus musculus, Comparative Toxicogenomics Database, MeSH C036468

Interactions in context:
- cyclohexanone promotes the reaction [2-dichlorobenzene results in increased activity of GLUD1 protein] (PMID 2554539)
